Pathway figure: The pyoverdine signaling pathway
Paper: Activation of a Cell Surface Signaling Pathway in Pseudomonas aeruginosa Requires ClpP Protease and New Sigma Factor Synthesis. Thomas F. Bishop, et al. Front Microbiol. 2017;8:2442. PMC5733041, F1

Caption: The pyoverdine signaling pathway. (A) In the absence of ferripyoverdine the activities of sigma factors σFpvI and σPvdS are inhibited by the antisigma protein FpvR20. (B) Import of ferripyoverdine (Fe-PVD) causes a molecular rearrangement of the FpvA receptor protein, triggering a proteolytic cascade that degrades FpvR20. σFpvI and σPvdS then become active, stimulating expression of the fpvA gene and of pyoverdine (pvd) synthesis genes, respectively. See text and () for more detailed information. OM, outer membrane; CM, cytoplasmic membrane.
